# sigma-54 dependent transcriptional regulator
KEGG ortholog K11914
Symbol: sfa2

Functional classification
  KEGG Orthology (KO) > Brite Hierarchies > Protein families: genetic information processing > Transcription factors
  KEGG Orthology (KO) > Brite Hierarchies > Protein families: signaling and cellular processes > Secretion system
  Transcription factors > Prokaryotic type > Helix-turn-helix > Other families
  Secretion system > Type VI secretion system > Imp/Vas secretion system related proteins

Genes in model organisms
  Pseudomonas aeruginosa PAO1: PA1663

Cross-references
  COG: COG3604

References
  Filloux A et al. The bacterial type VI secretion machine: yet another player for protein transport across membranes. Microbiology 154:1570-83 (2008) PMID:18524912
